Relations of Homo sapiens PCSK1 in Comparative Toxicogenomics Database, through Pathway Commons
Pathway Commons computed the links between genes from records about chemicals. Many just mean that two genes share a chemical or a treatment in the cited papers.

PCSK1 has its expression controlled by NOG [PMID 27188386].
PCSK1 is affected by 17beta-estradiol [PMID 25878060]; 3,3',5-triiodo-L-thyronine [PMID 15291740]; 5-aza-2'-deoxycytidine [PMID 17145863]; 8-Br-cAMP [PMID 20147733, 22079614]; Arsenic Trioxide [PMID 21461292]; CGP 52608 [PMID 28238834]; Licochalcone B [PMID 33647349]; N(alpha)-methyl-L-tryptophan [PMID 31054353]; S-(1,2-dichlorovinyl)-L-cysteine [PMID 35811015]; acetylsalicylic acid [PMID 11906190]; aflatoxin B1 [PMID 27153756]; arsenite(3-) [PMID 23974009]; benzo[a]pyrene [PMID 27901495]; bisphenol A [PMID 25181051, 25878060, 30816183, 31601247, 32528016, 33243503 and 1 more]; clothianidin [PMID 31626844]; dorsomorphin [PMID 27188386]; doxorubicin [PMID 29803840]; fulvestrant [PMID 31601247]; gatifloxacin [PMID 23200776]; lipopolysaccharide [PMID 35811015]; mercury dibromide [PMID 26272509, 27188386]; nickel atom [PMID 24768652, 25583101]; p-chloromercuribenzoic acid [PMID 26272509, 27188386]; phenylmercury acetate [PMID 26272509, 27188386]; rotenone [PMID 29955902].
PCSK1 is affected by silicon dioxide [PMID 25895662]; sulforaphane [PMID 31838189]; temozolomide [PMID 31758290]; trichostatin A [PMID 24935251, 26705709]; valproic acid [PMID 23179753, 24935251, 25979313, 27188386, 28001369].
PCSK1 is in a complex with RORA.